Data on one enzyme class from the literature (BRENDA) (part 11 of 22)

Ki (continued):
- 0.001 mM for N-(naphthalen-2-ylcarbonyl)-L-phenylalanyl-L-lysinamide (100 mM phosphate buffer, pH 6.0, 2 mM EDTA, temperature not specified in the publication); Homo sapiens [Torkar 2013]
- 0.001 mM for N-[4-(trifluoromethyl)benzoyl]-L-phenylalanyl-L-lysinamide (100 mM phosphate buffer, pH 6.0, 2 mM EDTA, temperature not specified in the publication); Homo sapiens [Torkar 2013]
- 0.0011 mM for 1,4-anhydro-3-[[(2S)-2-[([3-chloro-4-[(phenylsulfonyl)amino]phenyl]carbonyl)amino]-3-(1-methylcyclopentyl)propanoyl]amino]-3,5,6-trideoxy-L-glycero-hex-2-ulose (100 mM sodium acetate, 1 mM EDTA, 1 mM DTT, 0.1% PEG 4000, pH 5.5); Homo sapiens [Ayesa 2009]
- 0.00126 mM for 3-oxo-urs-12-en-28-oic acid (pH 6.5, 25°C); Leishmania mexicana [de Sousa 2015]
- 0.0014 mM for (2S,3S)-dibenzyl-1-[biotinyl-6-aminohexanoyl]-aziridine-2,3-dicarboxylate; Homo sapiens [Vicik 2006]
- 0.0014 mM for N-[(benzyloxy)carbonyl]-L-tyrosyl-L-lysinamide (100 mM phosphate buffer, pH 6.0, 2 mM EDTA, temperature not specified in the publication); Homo sapiens [Torkar 2013]
- 0.0017 mM for benzyl [(2S)-1-[[(2S)-1,6-diamino-1-oxohexan-2-yl]amino]-3-(4'-methylbiphenyl-4-yl)-1-oxopropan-2-yl]carbamate (100 mM phosphate buffer, pH 6.0, 2 mM EDTA, temperature not specified in the publication); Homo sapiens [Torkar 2013]
- 0.0017 mM for benzyl [(2S)-3-(3'-chlorobiphenyl-4-yl)-1-[[(2S)-1,6-diamino-1-oxohexan-2-yl]amino]-1-oxopropan-2-yl]carbamate (100 mM phosphate buffer, pH 6.0, 2 mM EDTA, temperature not specified in the publication); Homo sapiens [Torkar 2013]
- 0.0018 mM for benzyl [(2S)-3-(3'-aminobiphenyl-4-yl)-1-[[(2S)-1,6-diamino-1-oxohexan-2-yl]amino]-1-oxopropan-2-yl]carbamate (100 mM phosphate buffer, pH 6.0, 2 mM EDTA, temperature not specified in the publication); Homo sapiens [Torkar 2013]
- 0.002 mM for 1,4-anhydro-3,5,6-trideoxy-3-([(2S)-3-(1-methylcyclopentyl)-2-[([3-methyl-4-[(methylsulfonyl)amino]phenyl]carbonyl)amino]propanoyl]amino)-L-glycero-hex-2-ulose (100 mM sodium acetate, 1 mM EDTA, 1 mM DTT, 0.1% PEG 4000, pH 5.5); Homo sapiens [Ayesa 2009]
- 0.002 mM for 3-(hydroxyimino)oleanolic acid (at pH 5.5 and 37°C); Homo sapiens [Ramalho 2014]
- 0.0023 mM for 1,4-anhydro-3,5,6-trideoxy-3-([(2S)-3-(1-methylcyclopentyl)-2-[([3-methyl-4-[(phenylsulfonyl)amino]phenyl]carbonyl)amino]propanoyl]amino)-L-glycero-hex-2-ulose (100 mM sodium acetate, 1 mM EDTA, 1 mM DTT, 0.1% PEG 4000, pH 5.5); Homo sapiens [Ayesa 2009]
- 0.0023 mM for N-(4-bromobenzoyl)-L-phenylalanyl-L-lysinamide (100 mM phosphate buffer, pH 6.0, 2 mM EDTA, temperature not specified in the publication); Homo sapiens [Torkar 2013]
- 0.0024 mM for (2S,3S)-diethyl-1-[N-(tert-butoxycarbonyl)-(S)-leucyl-(R)-nipecotyl]aziridine-2,3-dicarboxylate; Homo sapiens [Vicik 2006]
- 0.0024 mM for (2S,3S)-diethyl-1-[N-(tert-butoxycarbonyl)-(S)-leucyl-(S)-nipecotyl]aziridine-2,3-dicarboxylate; Homo sapiens [Vicik 2006]
- 0.0024 mM for benzyl [(2S)-3-(biphenyl-4-yl)-1-[[(2S)-1,6-diamino-1-oxohexan-2-yl]amino]-1-oxopropan-2-yl]carbamate (100 mM phosphate buffer, pH 6.0, 2 mM EDTA, temperature not specified in the publication); Homo sapiens [Torkar 2013]
- 0.0024 mM for N-[3-(acetyloxy)benzoyl]-L-phenylalanyl-L-lysinamide (100 mM phosphate buffer, pH 6.0, 2 mM EDTA, temperature not specified in the publication); Homo sapiens [Torkar 2013]
- 0.0025 mM for 1,4-anhydro-3,5,6-trideoxy-3-([(2S)-3-(1-methylcyclopentyl)-2-[([3-[(methylsulfonyl)amino]phenyl]carbonyl)amino]propanoyl]amino)-L-glycero-hex-2-ulose (100 mM sodium acetate, 1 mM EDTA, 1 mM DTT, 0.1% PEG 4000, pH 5.5); Homo sapiens [Ayesa 2009]
- 0.0025 mM for benzyl [(2S)-1-[[(2S)-1,6-diamino-1-oxohexan-2-yl]amino]-3-(3'-methylbiphenyl-4-yl)-1-oxopropan-2-yl]carbamate (100 mM phosphate buffer, pH 6.0, 2 mM EDTA, temperature not specified in the publication); Homo sapiens [Torkar 2013]
- 0.0025 mM for N-[3-(4-hydroxyphenyl)propanoyl]-L-phenylalanyl-L-lysinamide (100 mM phosphate buffer, pH 6.0, 2 mM EDTA, temperature not specified in the publication); Homo sapiens [Torkar 2013]
- 0.0026 mM for benzyl [(2S)-1-[[(2S)-1,6-diamino-1-oxohexan-2-yl]amino]-1-oxo-3-(1,1':4',1''-terphenyl-4-yl)propan-2-yl]carbamate (100 mM phosphate buffer, pH 6.0, 2 mM EDTA, temperature not specified in the publication); Homo sapiens [Torkar 2013]
- 0.0026 mM for N-[(benzyloxy)carbonyl]-L-phenylalanyl-N6-methyl-L-lysinamide (100 mM phosphate buffer, pH 6.0, 2 mM EDTA, temperature not specified in the publication); Homo sapiens [Torkar 2013]
- 0.0026 mM for N-[4-(acetyloxy)benzoyl]-L-phenylalanyl-L-lysinamide (100 mM phosphate buffer, pH 6.0, 2 mM EDTA, temperature not specified in the publication); Homo sapiens [Torkar 2013]
- 0.0027 mM for N-(2-chloro-5-nitrobenzoyl)-L-phenylalanyl-L-lysinamide (100 mM phosphate buffer, pH 6.0, 2 mM EDTA, temperature not specified in the publication); Homo sapiens [Torkar 2013]
- 0.0029 mM for N-[4-(dimethylamino)benzoyl]-L-phenylalanyl-L-lysinamide (100 mM phosphate buffer, pH 6.0, 2 mM EDTA, temperature not specified in the publication); Homo sapiens [Torkar 2013]
- 0.0031 mM for N-[(benzyloxy)carbonyl]-3-(1H-indazol-1-yl)-L-alanyl-L-lysinamide (100 mM phosphate buffer, pH 6.0, 2 mM EDTA, temperature not specified in the publication); Homo sapiens [Torkar 2013]
- 0.0032 mM for N-(3-phenylpropanoyl)-L-phenylalanyl-L-lysinamide (100 mM phosphate buffer, pH 6.0, 2 mM EDTA, temperature not specified in the publication); Homo sapiens [Torkar 2013]
- 0.0035 mM for N-[(benzyloxy)carbonyl]-L-phenylalanyl-L-ornithinamide (100 mM phosphate buffer, pH 6.0, 2 mM EDTA, temperature not specified in the publication); Homo sapiens [Torkar 2013]
- 0.0038 mM for (2S,3S)-dibenzyl-1-[N-(tert-butoxycarbonyl)-(S)-leucyl-(R)-azetidine-2-carbonyl]aziridine-2,3-dicarboxylate; Homo sapiens [Vicik 2006]
- 0.0038 mM for (2S,3S)-dibenzyl-1-[N-(tert-butoxycarbonyl)-(S)-leucyl-(S)-azetidine-2-carbonyl]aziridine-2,3-dicarboxylate; Homo sapiens [Vicik 2006]
- 0.0039 mM for biphenyl-4-yl-acetylcysteine-D-Arg-Arg-N-(2-phenylethyl)amide (pH 5.5, 25°C); Homo sapiens [Chowdhury 2002]
- 0.004 mM for (2S,3S)-dibenzyl-1-[N-(tert-butoxycarbonyl)-(R)-leucyl-(S)-prolyl]-aziridine-2,3-dicarboxylate; Homo sapiens [Vicik 2006]
- 0.0042 mM for (2S,3S)-dibenzyl-1-[N-(tert-butoxycarbonyl)-(R)-leucyl-(R)-nipecotyl]aziridine-2,3-dicarboxylate; Homo sapiens [Vicik 2006]
- 0.0042 mM for (2S,3S)-dibenzyl-1-[N-(tert-butoxycarbonyl)-(R)-leucyl-(S)-nipecotyl]aziridine-2,3-dicarboxylate; Homo sapiens [Vicik 2006]
- 0.0042 mM for N-[(benzyloxy)carbonyl]-3-(1H-indol-1-yl)-L-alanyl-L-lysinamide (100 mM phosphate buffer, pH 6.0, 2 mM EDTA, temperature not specified in the publication); Homo sapiens [Torkar 2013]
- 0.0042 mM for N-[(benzyloxy)carbonyl]-L-phenylalanyl-L-lysinamide (100 mM phosphate buffer, pH 6.0, 2 mM EDTA, temperature not specified in the publication); Homo sapiens [Torkar 2013]
- 0.0043 mM for N-(4-biphenylacetyl)-S-methylcysteine-(D)-Arg-Phe-beta-phenethylamide (wild type enzyme); Homo sapiens [Lecaille 2007]
- 0.0044 mM for (2S,3S)-dibenzyl-1-[N-(tert-butoxycarbonyl)-(S)-leucyl-(R)-nipecotyl]aziridine-2,3-dicarboxylate; Homo sapiens [Vicik 2006]
- 0.0044 mM for (2S,3S)-dibenzyl-1-[N-(tert-butoxycarbonyl)-(S)-leucyl-(S)-nipecotyl]aziridine-2,3-dicarboxylate; Homo sapiens [Vicik 2006]
- 0.0045 mM for KAPRKQLATKAARKSAPA (pH and temperature not specified in the publication); Homo sapiens [Adams-Cioaba 2011]
- 0.00455 mM for KAPRKQLATKAAR-dimethyl-K-SAPA (pH and temperature not specified in the publication); Homo sapiens [Adams-Cioaba 2011]
- 0.0046 mM for N-[(4'-carboxy-2,2'-bipyridin-4-yl)carbonyl]-L-phenylalanyl-L-lysinamide (100 mM phosphate buffer, pH 6.0, 2 mM EDTA, temperature not specified in the publication); Homo sapiens [Torkar 2013]
- 0.0048 mM for (2R,3R)-diethyl-1-[N-(tert-butoxycarbonyl)-(S)-leucyl-(R)-azetidine-2-carbonyl]aziridine-2,3-dicarboxylate; Homo sapiens [Vicik 2006]
- 0.0048 mM for (2R,3R)-diethyl-1-[N-(tert-butoxycarbonyl)-(S)-leucyl-(S)-azetidine-2-carbonyl]aziridine-2,3-dicarboxylate; Homo sapiens [Vicik 2006]
- 0.005 mM for N-[(6-aminopyridin-3-yl)carbonyl]-L-phenylalanyl-L-lysinamide (100 mM phosphate buffer, pH 6.0, 2 mM EDTA, temperature not specified in the publication); Homo sapiens [Torkar 2013]
- 0.005 mM for ortho-aminobenzoic acid-VLFEKKQ-N-[2,4-dinitrophenyl]ethylenediamine (at 37°C, in 0.1 M sodium acetate buffer, pH 5.5); Homo sapiens [Coppini 2010]
- 0.00502 mM for KAPRKQLAT-acetyl-K-AARKSAPA (pH and temperature not specified in the publication); Homo sapiens [Adams-Cioaba 2011]
- 0.0053 mM for (E)N-[(S)1-[(S)2-cyano-1-pyrrolidinecarbonyl]-3-methylbutyl]-2,3-diphenylacrylamide (23°C, pH 6.0); Homo sapiens [Yadav 2008]
- 0.0055 mM for N-(pyridin-2-ylcarbonyl)-L-phenylalanyl-L-lysinamide (100 mM phosphate buffer, pH 6.0, 2 mM EDTA, temperature not specified in the publication); Homo sapiens [Torkar 2013]
- 0.0058 mM for (2S,3S)-dibenzyl-1-[N-(tert-butoxycarbonyl)-glycyl-(R)-nipecotyl]aziridine-2,3-dicarboxylate; Homo sapiens [Vicik 2006]
- 0.0058 mM for (2S,3S)-dibenzyl-1-[N-(tert-butoxycarbonyl)-glycyl-(R+S)-nipecotyl]aziridine-2,3-dicarboxylate; Homo sapiens [Vicik 2006]
- 0.0059 mM for (2R,3R)-diethyl-1-[N-(tert-butoxycarbonyl)-(S)-leucyl-(R)-nipecotyl]aziridine-2,3-dicarboxylate; Homo sapiens [Vicik 2006]
- 0.0059 mM for (2R,3R)-diethyl-1-[N-(tert-butoxycarbonyl)-(S)-leucyl-(S)-nipecotyl]aziridine-2,3-dicarboxylate; Homo sapiens [Vicik 2006]
- 0.0059 mM for 1,4-anhydro-3,5,6-trideoxy-3-[[(2S)-2-[[(4-[[(4-fluorophenyl)sulfonyl]amino]phenyl)carbonyl]amino]-3-(1-methylcyclopentyl)propanoyl]amino]-L-glycero-hex-2-ulose (100 mM sodium acetate, 1 mM EDTA, 1 mM DTT, 0.1% PEG 4000, pH 5.5); Homo sapiens [Ayesa 2009]
- 0.006 mM for (2S,3S)-dibenzyl-1-[N-(tert-butoxycarbonyl)-(S)-leucyl-(R)-prolyl]-aziridine-2,3-dicarboxylate; Homo sapiens [Vicik 2006]
- 0.006 mM for quercetin (pH 6.5, 25°C); Leishmania mexicana [de Sousa 2015]
- 0.0061 mM for N-(piperidin-2-ylcarbonyl)-L-phenylalanyl-L-lysinamide (100 mM phosphate buffer, pH 6.0, 2 mM EDTA, temperature not specified in the publication); Homo sapiens [Torkar 2013]
- 0.0064 mM for (2S,3S)-dibenzyl-1-[1-[N-(tert-butoxycarbonyl)-(R)-leucyl]-(S)-aziridine-2-carbonyl]aziridine-2,3-dicarboxylate; Homo sapiens [Vicik 2006]
- 0.0064 mM for (2S,3S)-dibenzyl-1-[N-(tert-butoxycarbonyl)-glycyl-(S)-pipecolyl]-aziridine-2,3-dicarboxylate; Homo sapiens [Vicik 2006]
- 0.0066 mM for biphenyl-4-yl-acetylmethylcysteine-D-Arg-Phe-N-(benzyl)amide (pH 5.5, 25°C); Homo sapiens [Chowdhury 2002]
- 0.0068 mM for 1,4-anhydro-3-[[(2S)-2-[[(4-[[(3-cyanophenyl)sulfonyl]amino]phenyl)carbonyl]amino]-3-(1-methylcyclopentyl)propanoyl]amino]-3,5,6-trideoxy-L-glycero-hex-2-ulose (100 mM sodium acetate, 1 mM EDTA, 1 mM DTT, 0.1% PEG 4000, pH 5.5); Homo sapiens [Ayesa 2009]
- 0.0068 mM for N-(pentafluorobenzoyl)-L-phenylalanyl-L-lysinamide (100 mM phosphate buffer, pH 6.0, 2 mM EDTA, temperature not specified in the publication); Homo sapiens [Torkar 2013]
- 0.007 mM for N-[(2R)-2-[(2-amino-2-oxoethyl)amino]-2-[[(benzyloxy)carbonyl]amino]acetyl]-L-phenylalanyl-L-lysinamide (100 mM phosphate buffer, pH 6.0, 2 mM EDTA, temperature not specified in the publication); Homo sapiens [Torkar 2013]
- 0.0071 mM for (2S,3S)-dibenzyl-1-[N-(tert-butoxycarbonyl)-glycyl-(R)-prolyl]aziridine-2,3-dicarboxylate; Homo sapiens [Vicik 2006]
- 0.0072 mM for 1,4-anhydro-3,5,6-trideoxy-3-[[(2S)-2-[([3-methoxy-4-[(methylsulfonyl)amino]phenyl]carbonyl)amino]-3-(1-methylcyclopentyl)propanoyl]amino]-L-glycero-hex-2-ulose (100 mM sodium acetate, 1 mM EDTA, 1 mM DTT, 0.1% PEG 4000, pH 5.5); Homo sapiens [Ayesa 2009]
- 0.0077 mM for (2S,3S)-diethyl-1-[N-(tert-butoxycarbonyl)-(S)-leucyl-(S)-prolyl]aziridine-2,3-dicarboxylate; Homo sapiens [Vicik 2006]
- 0.0078 mM for 1,4-anhydro-3,5,6-trideoxy-3-[[(2S)-2-[([3-fluoro-4-[(methylsulfonyl)amino]phenyl]carbonyl)amino]-3-(1-methylcyclopentyl)propanoyl]amino]-L-glycero-hex-2-ulose (100 mM sodium acetate, 1 mM EDTA, 1 mM DTT, 0.1% PEG 4000, pH 5.5); Homo sapiens [Ayesa 2009]
- 0.0078 mM for 1,4-anhydro-3,5,6-trideoxy-3-[[(2S)-2-[[(4-[[(3-fluorophenyl)sulfonyl]amino]phenyl)carbonyl]amino]-3-(1-methylcyclopentyl)propanoyl]amino]-L-glycero-hex-2-ulose (100 mM sodium acetate, 1 mM EDTA, 1 mM DTT, 0.1% PEG 4000, pH 5.5); Homo sapiens [Ayesa 2009]
- 0.0078 mM for N-(cyclopent-1-en-1-ylcarbonyl)-L-phenylalanyl-L-lysinamide (100 mM phosphate buffer, pH 6.0, 2 mM EDTA, temperature not specified in the publication); Homo sapiens [Torkar 2013]
- 0.0079 mM for (2S,3S+2R,3R)-dibenzyl-1-[desthiobiotinyl-6-aminohexanoyl]-aziridine-2,3-dicarboxylate; Homo sapiens [Vicik 2006]
- 0.0079 mM for 1,4-anhydro-3-[[(2S)-2-[[(4-[[(4-cyanophenyl)sulfonyl]amino]phenyl)carbonyl]amino]-3-(1-methylcyclopentyl)propanoyl]amino]-3,5,6-trideoxy-L-glycero-hex-2-ulose (100 mM sodium acetate, 1 mM EDTA, 1 mM DTT, 0.1% PEG 4000, pH 5.5); Homo sapiens [Ayesa 2009]
- 0.0084 mM for 1,4-anhydro-3,5,6-trideoxy-3-[[(2S)-3-(1-methylcyclopentyl)-2-[[(4-[[(2-methylphenyl)sulfonyl]amino]phenyl)carbonyl]amino]propanoyl]amino]-L-glycero-hex-2-ulose (100 mM sodium acetate, 1 mM EDTA, 1 mM DTT, 0.1% PEG 4000, pH 5.5); Homo sapiens [Ayesa 2009]
- 0.0085 mM for 1,4-anhydro-3-[[(2S)-2-[[(4-[[(2-cyanophenyl)sulfonyl]amino]phenyl)carbonyl]amino]-3-(1-methylcyclopentyl)propanoyl]amino]-3,5,6-trideoxy-L-glycero-hex-2-ulose (100 mM sodium acetate, 1 mM EDTA, 1 mM DTT, 0.1% PEG 4000, pH 5.5); Homo sapiens [Ayesa 2009]
- 0.0087 mM for 1,4-anhydro-3,5,6-trideoxy-3-[[(2S)-3-(1-methylcyclopentyl)-2-[[(4-[[(4-methylpyridin-3-yl)sulfonyl]amino]phenyl)carbonyl]amino]propanoyl]amino]-L-glycero-hex-2-ulose (100 mM sodium acetate, 1 mM EDTA, 1 mM DTT, 0.1% PEG 4000, pH 5.5); Homo sapiens [Ayesa 2009]
- 0.009 mM for N-(biphenyl-4-ylcarbonyl)-L-phenylalanyl-L-lysinamide (100 mM phosphate buffer, pH 6.0, 2 mM EDTA, temperature not specified in the publication); Homo sapiens [Torkar 2013]
- 0.0091 mM for 1,4-anhydro-3,5,6-trideoxy-3-[[(2S)-3-(1-methylcyclopentyl)-2-([[4-([[4-(1-methylethyl)-1,3-thiazol-2-yl]sulfonyl]amino)phenyl]carbonyl]amino)propanoyl]amino]-L-glycero-hex-2-ulose (100 mM sodium acetate, 1 mM EDTA, 1 mM DTT, 0.1% PEG 4000, pH 5.5); Homo sapiens [Ayesa 2009]
- 0.0091 mM for 3-[[(2S)-2-[[(4-[[(4-aminophenyl)sulfonyl]amino]phenyl)carbonyl]amino]-3-(1-methylcyclopentyl)propanoyl]amino]-1,4-anhydro-3,5,6-trideoxy-L-glycero-hex-2-ulose (100 mM sodium acetate, 1 mM EDTA, 1 mM DTT, 0.1% PEG 4000, pH 5.5); Homo sapiens [Ayesa 2009]
- 0.00923 mM for 3-(hydroxyimino)masticadienoic acid (at pH 5.5 and 37°C); Homo sapiens [Ramalho 2014]
- 0.0095 mM for 3-[[(2S)-2-[([3-acetyl-4-[(methylsulfonyl)amino]phenyl]carbonyl)amino]-3-(1-methylcyclopentyl)propanoyl]amino]-1,4-anhydro-3,5,6-trideoxy-L-glycero-hex-2-ulose (100 mM sodium acetate, 1 mM EDTA, 1 mM DTT, 0.1% PEG 4000, pH 5.5); Homo sapiens [Ayesa 2009]
- 0.0095 mM for ortho-aminobenzoic acid-LFEKQ-N-[2,4-dinitrophenyl]ethylenediamine (at 37°C, in 0.1 M sodium acetate buffer, pH 5.5); Homo sapiens [Coppini 2010]
- 0.01 mM for 1,4-anhydro-3,5,6-trideoxy-3-[[4-methyl-N-(thiophen-3-ylcarbonyl)-L-leucyl]amino]-L-glycero-hex-2-ulose (100 mM sodium acetate, 1 mM EDTA, 1 mM DTT, 0.1% PEG 4000, pH 5.5); Homo sapiens [Ayesa 2009]
- 0.01 mM for ortho-aminobenzoic acid-VLFEKQ-N-[2,4-dinitrophenyl]ethylenediamine (at 37°C, in 0.1 M sodium acetate buffer, pH 5.5); Homo sapiens [Coppini 2010]
- 0.0101 mM for (2S,3S)-1-[N-(tert-butoxycarbonyl)-(S)-leucyl-(R)-nipecotyl]aziridine-2,3-dicarboxylic acid; Homo sapiens [Vicik 2006]
- 0.0101 mM for (2S,3S)-1-[N-(tert-butoxycarbonyl)-(S)-leucyl-(S)-nipecotyl]aziridine-2,3-dicarboxylic acid; Homo sapiens [Vicik 2006]
- 0.0107 mM for KAPR-acetyl-K-QLATKAARKSAPA (pH and temperature not specified in the publication); Homo sapiens [Adams-Cioaba 2011]
- 0.011 mM for 1,4-anhydro-3,5,6-trideoxy-3-([(2S)-3-(1-methylcyclopentyl)-2-[([4-[(phenylsulfonyl)amino]phenyl]carbonyl)amino]propanoyl]amino)-L-glycero-hex-2-ulose (100 mM sodium acetate, 1 mM EDTA, 1 mM DTT, 0.1% PEG 4000, pH 5.5); Homo sapiens [Ayesa 2009]
- 0.011 mM for 1,4-anhydro-3,5,6-trideoxy-3-([(2S)-3-(1-methylcyclopentyl)-2-[([4-[methyl(methylsulfonyl)amino]phenyl]carbonyl)amino]propanoyl]amino)-L-glycero-hex-2-ulose (100 mM sodium acetate, 1 mM EDTA, 1 mM DTT, 0.1% PEG 4000, pH 5.5); Homo sapiens [Ayesa 2009]
- 0.011 mM for 1,4-anhydro-3,5,6-trideoxy-3-[[(2S)-2-[[(4-[[(2-fluorophenyl)sulfonyl]amino]phenyl)carbonyl]amino]-3-(1-methylcyclopentyl)propanoyl]amino]-L-glycero-hex-2-ulose (100 mM sodium acetate, 1 mM EDTA, 1 mM DTT, 0.1% PEG 4000, pH 5.5); Homo sapiens [Ayesa 2009]
- 0.011 mM for 1,4-anhydro-3,5,6-trideoxy-3-[[(2S)-2-[[(4-[[(4-methoxyphenyl)sulfonyl]amino]phenyl)carbonyl]amino]-3-(1-methylcyclopentyl)propanoyl]amino]-L-glycero-hex-2-ulose (100 mM sodium acetate, 1 mM EDTA, 1 mM DTT, 0.1% PEG 4000, pH 5.5); Homo sapiens [Ayesa 2009]
- 0.012 mM for 1,4-anhydro-3,5,6-trideoxy-3-([(2S)-3-(1-methylcyclopentyl)-2-[([4-[(methylsulfonyl)amino]phenyl]carbonyl)amino]propanoyl]amino)-L-glycero-hex-2-ulose (100 mM sodium acetate, 1 mM EDTA, 1 mM DTT, 0.1% PEG 4000, pH 5.5); Homo sapiens [Ayesa 2009]
- 0.012 mM for 1,4-anhydro-3-[[(2S)-2-[([4-[(cyclopropylsulfonyl)amino]phenyl]carbonyl)amino]-3-(1-methylcyclopentyl)propanoyl]amino]-3,5,6-trideoxy-L-glycero-hex-2-ulose (100 mM sodium acetate, 1 mM EDTA, 1 mM DTT, 0.1% PEG 4000, pH 5.5); Homo sapiens [Ayesa 2009]
- 0.013 mM for 1,4-anhydro-3,5,6-trideoxy-3-([(2S)-3-(1-methylcyclopentyl)-2-[([4-[(pyridin-2-ylsulfonyl)amino]phenyl]carbonyl)amino]propanoyl]amino)-L-glycero-hex-2-ulose (100 mM sodium acetate, 1 mM EDTA, 1 mM DTT, 0.1% PEG 4000, pH 5.5); Homo sapiens [Ayesa 2009]
- 0.013 mM for 1,4-anhydro-3,5,6-trideoxy-3-([(2S)-3-(1-methylcyclopentyl)-2-[([4-[(pyridin-4-ylsulfonyl)amino]phenyl]carbonyl)amino]propanoyl]amino)-L-glycero-hex-2-ulose (100 mM sodium acetate, 1 mM EDTA, 1 mM DTT, 0.1% PEG 4000, pH 5.5); Homo sapiens [Ayesa 2009]
- 0.013 mM for 1,4-anhydro-3,5,6-trideoxy-3-([(2S)-3-(1-methylcyclopentyl)-2-[([4-[(thiophen-2-ylsulfonyl)amino]phenyl]carbonyl)amino]propanoyl]amino)-L-glycero-hex-2-ulose (100 mM sodium acetate, 1 mM EDTA, 1 mM DTT, 0.1% PEG 4000, pH 5.5); Homo sapiens [Ayesa 2009]
- 0.014 mM for 1,4-anhydro-3,5,6-trideoxy-3-([(2S)-3-(1-methylcyclopentyl)-2-[([4-[(pyridin-3-ylsulfonyl)amino]phenyl]carbonyl)amino]propanoyl]amino)-L-glycero-hex-2-ulose (100 mM sodium acetate, 1 mM EDTA, 1 mM DTT, 0.1% PEG 4000, pH 5.5); Homo sapiens [Ayesa 2009]
- 0.014 mM for 1,4-anhydro-3,5,6-trideoxy-3-([(2S)-3-(1-methylcyclopentyl)-2-[([6-[(methylsulfonyl)amino]pyridin-3-yl]carbonyl)amino]propanoyl]amino)-L-glycero-hex-2-ulose (100 mM sodium acetate, 1 mM EDTA, 1 mM DTT, 0.1% PEG 4000, pH 5.5); Homo sapiens [Ayesa 2009]
- 0.014 mM for 1,4-anhydro-3,5,6-trideoxy-3-[[(2S)-2-[[(4-[[(3-methoxyphenyl)sulfonyl]amino]phenyl)carbonyl]amino]-3-(1-methylcyclopentyl)propanoyl]amino]-L-glycero-hex-2-ulose (100 mM sodium acetate, 1 mM EDTA, 1 mM DTT, 0.1% PEG 4000, pH 5.5); Homo sapiens [Ayesa 2009]
- 0.014 mM for N-[(benzyloxy)carbonyl]-L-phenylalanyl-3-(1H-imidazol-1-yl)-L-alaninamide (100 mM phosphate buffer, pH 6.0, 2 mM EDTA, temperature not specified in the publication); Homo sapiens [Torkar 2013]
- 0.014 mM for N-[(benzyloxy)carbonyl]-L-phenylalanyl-L-leucinamide (100 mM phosphate buffer, pH 6.0, 2 mM EDTA, temperature not specified in the publication); Homo sapiens [Torkar 2013]
- 0.0147 mM for (2S,3S)-dibenzyl-1-[N-(tert-butoxycarbonyl)-(R)-phenylalanyl-(S)-alanyl]aziridine-2,3-dicarboxylate; Homo sapiens [Vicik 2006]
- 0.015 mM for 1,4-anhydro-3,5,6-trideoxy-3-[[(2S)-3-(1-methylcyclopentyl)-2-([[4-(methylsulfamoyl)phenyl]carbonyl]amino)propanoyl]amino]-L-glycero-hex-2-ulose (100 mM sodium acetate, 1 mM EDTA, 1 mM DTT, 0.1% PEG 4000, pH 5.5); Homo sapiens [Ayesa 2009]
- 0.015 mM for 1,4-anhydro-3,5,6-trideoxy-3-[[(2S)-3-(1-methylcyclopentyl)-2-[[(4-[[(1-methylethyl)sulfonyl]amino]phenyl)carbonyl]amino]propanoyl]amino]-L-glycero-hex-2-ulose (100 mM sodium acetate, 1 mM EDTA, 1 mM DTT, 0.1% PEG 4000, pH 5.5); Homo sapiens [Ayesa 2009]
- 0.015 mM for 1,4-anhydro-3,5,6-trideoxy-3-[[(2S)-3-(1-methylcyclopentyl)-2-[[(4-[[(2,2,2-trifluoroethyl)sulfonyl]amino]phenyl)carbonyl]amino]propanoyl]amino]-L-glycero-hex-2-ulose (100 mM sodium acetate, 1 mM EDTA, 1 mM DTT, 0.1% PEG 4000, pH 5.5); Homo sapiens [Ayesa 2009]
- 0.015 mM for 1,4-anhydro-3-[[(2S)-2-[([4-[(benzylsulfonyl)amino]phenyl]carbonyl)amino]-3-(1-methylcyclopentyl)propanoyl]amino]-3,5,6-trideoxy-L-glycero-hex-2-ulose (100 mM sodium acetate, 1 mM EDTA, 1 mM DTT, 0.1% PEG 4000, pH 5.5); Homo sapiens [Ayesa 2009]
- 0.0152 mM for (2S,3S)-dibenzyl-1-[N-(tert-butoxycarbonyl)-(S)-phenylalanyl-(R)-alanyl]aziridine-2,3-dicarboxylate; Homo sapiens [Vicik 2006]
- 0.0153 mM for (2S,3S)-1-[N-(tert-butoxycarbonyl)-(S)-phenylalanyl-(S)-alanyl]aziridine-2,3-dicarboxylic acid; Homo sapiens [Vicik 2006]
- 0.0158 mM for (2S,3S)-dibenzyl-1-[N-(tert-butoxycarbonyl)-glycyl-(S)-prolyl]aziridine-2,3-dicarboxylate; Homo sapiens [Vicik 2006]
- 0.0159 mM for (2S,3S)-1-[N-(tert-butoxycarbonyl)-glycyl-(S)-prolyl]aziridine-2,3-dicarboxylic acid; Homo sapiens [Vicik 2006]
- 0.016 mM for 1,4-anhydro-3,5,6-trideoxy-3-[[(2S)-2-([[4-([[(dimethylamino)methyl]sulfonyl]amino)phenyl]carbonyl]amino)-3-(1-methylcyclopentyl)propanoyl]amino]-L-glycero-hex-2-ulose (100 mM sodium acetate, 1 mM EDTA, 1 mM DTT, 0.1% PEG 4000, pH 5.5); Homo sapiens [Ayesa 2009]
- 0.016 mM for 1,4-anhydro-3,5,6-trideoxy-3-[[(2S)-2-[[(4-[[(2,4-dimethyl-1,3-thiazol-5-yl)sulfonyl]amino]phenyl)carbonyl]amino]-3-(1-methylcyclopentyl)propanoyl]amino]-L-glycero-hex-2-ulose (100 mM sodium acetate, 1 mM EDTA, 1 mM DTT, 0.1% PEG 4000, pH 5.5); Homo sapiens [Ayesa 2009]
- 0.016 mM for N-[(benzyloxy)carbonyl]-L-phenylalanyl-L-alaninamide (100 mM phosphate buffer, pH 6.0, 2 mM EDTA, temperature not specified in the publication); Homo sapiens [Torkar 2013]
- 0.0166 mM for (2S,3S)-dibenzyl-1-[N-(tert-butoxycarbonyl)-(S)-phenylalanyl-(S)-alanyl]aziridine-2,3-dicarboxylate; Homo sapiens [Vicik 2006]
- 0.017 mM for 1,4-anhydro-3,5,6-trideoxy-3-[[(2S)-2-[([4-[(ethylsulfonyl)amino]phenyl]carbonyl)amino]-3-(1-methylcyclopentyl)propanoyl]amino]-L-glycero-hex-2-ulose (100 mM sodium acetate, 1 mM EDTA, 1 mM DTT, 0.1% PEG 4000, pH 5.5); Homo sapiens [Ayesa 2009]
- 0.017 mM for 1,4-anhydro-3,5,6-trideoxy-3-[[(2S)-3-(1-methylcyclopentyl)-2-[[(4-[[(5-methyl-1,3-thiazol-2-yl)sulfonyl]amino]phenyl)carbonyl]amino]propanoyl]amino]-L-glycero-hex-2-ulose (100 mM sodium acetate, 1 mM EDTA, 1 mM DTT, 0.1% PEG 4000, pH 5.5); Homo sapiens [Ayesa 2009]
- 0.017 mM for N-[(benzyloxy)carbonyl]-L-phenylalanyl-L-valinamide (100 mM phosphate buffer, pH 6.0, 2 mM EDTA, temperature not specified in the publication); Homo sapiens [Torkar 2013]
- 0.0178 mM for (2S,3S)-1-[N-(tert-butoxycarbonyl)-(S)-leucyl-isonipecotyl]aziridine-2,3-dicarboxylic acid; Homo sapiens [Vicik 2006]
- 0.0178 mM for (2S,3S)-1-[N-(tert-butoxycarbonyl)-(S)-phenylalanyl-(R)-alanyl]aziridine-2,3-dicarboxylic acid; Homo sapiens [Vicik 2006]
- 0.0187 mM for (2S,3S)-1-[N-(tert-butoxycarbonyl)-(S)-leucyl-(S)-prolyl]aziridine-2,3-dicarboxylic acid; Homo sapiens [Vicik 2006]
- 0.0195 mM for 3-epiursolic acid (at pH 5.5 and 37°C); Homo sapiens [Ramalho 2014]
- 0.02 mM for N-(2,6-dimethylbenzoyl)-L-phenylalanyl-L-lysinamide (100 mM phosphate buffer, pH 6.0, 2 mM EDTA, temperature not specified in the publication); Homo sapiens [Torkar 2013]
- 0.021 mM for 1,4-anhydro-3-[[(2S)-2-[([4-[(butylsulfonyl)amino]phenyl]carbonyl)amino]-3-(1-methylcyclopentyl)propanoyl]amino]-3,5,6-trideoxy-L-glycero-hex-2-ulose (100 mM sodium acetate, 1 mM EDTA, 1 mM DTT, 0.1% PEG 4000, pH 5.5); Homo sapiens [Ayesa 2009]
- 0.0216 mM for (2S,3S)-dibenzyl-1-[N-(tert-butoxycarbonyl)-(R)-phenylalanyl-(R)-alanyl]aziridine-2,3-dicarboxylate; Homo sapiens [Vicik 2006]
- 0.023 mM for 1,4-anhydro-3,5,6-trideoxy-3-([(2S)-3-(1-methylcyclopentyl)-2-[([2-methyl-4-[(methylsulfonyl)amino]phenyl]carbonyl)amino]propanoyl]amino)-L-glycero-hex-2-ulose (100 mM sodium acetate, 1 mM EDTA, 1 mM DTT, 0.1% PEG 4000, pH 5.5); Homo sapiens [Ayesa 2009]
- 0.023 mM for 1,4-anhydro-3-[[(2S)-2-[[(4-[[(2-chloropyridin-3-yl)sulfonyl]amino]phenyl)carbonyl]amino]-3-(1-methylcyclopentyl)propanoyl]amino]-3,5,6-trideoxy-L-glycero-hex-2-ulose (100 mM sodium acetate, 1 mM EDTA, 1 mM DTT, 0.1% PEG 4000, pH 5.5); Homo sapiens [Ayesa 2009]
- 0.023 mM for benzyl [(2S)-1-[[(2S)-1,6-diamino-1-oxohexan-2-yl]amino]-3-(2'-methylbiphenyl-4-yl)-1-oxopropan-2-yl]carbamate (100 mM phosphate buffer, pH 6.0, 2 mM EDTA, temperature not specified in the publication); Homo sapiens [Torkar 2013]
- 0.024 mM for 1,4-anhydro-3,5,6-trideoxy-3-[[(2S)-3-(1-methylcyclopentyl)-2-[[(4-[[(1-methyl-1H-imidazol-2-yl)sulfonyl]amino]phenyl)carbonyl]amino]propanoyl]amino]-L-glycero-hex-2-ulose (100 mM sodium acetate, 1 mM EDTA, 1 mM DTT, 0.1% PEG 4000, pH 5.5); Homo sapiens [Ayesa 2009]
- 0.026 mM for (2S,3S)-1-[N-(tert-butoxycarbonyl)-(R)-phenylalanyl-(R)-alanyl]aziridine-2,3-dicarboxylic acid; Homo sapiens [Vicik 2006]
- 0.026 mM for N-[(benzyloxy)carbonyl]-L-phenylalanyl-4-amino-L-phenylalaninamide (100 mM phosphate buffer, pH 6.0, 2 mM EDTA, temperature not specified in the publication); Homo sapiens [Torkar 2013]
- 0.027 mM for 1,4-anhydro-3,5,6-trideoxy-3-[[(2S)-3-(1-methylcyclopentyl)-2-[[(4-[[(4-methyl-1,3-thiazol-2-yl)sulfonyl]amino]phenyl)carbonyl]amino]propanoyl]amino]-L-glycero-hex-2-ulose (100 mM sodium acetate, 1 mM EDTA, 1 mM DTT, 0.1% PEG 4000, pH 5.5); Homo sapiens [Ayesa 2009]
- 0.027 mM for 1,4-anhydro-3,5,6-trideoxy-3-[[(2S)-3-(1-methylcyclopentyl)-2-[[(4-sulfamoylphenyl)carbonyl]amino]propanoyl]amino]-L-glycero-hex-2-ulose (100 mM sodium acetate, 1 mM EDTA, 1 mM DTT, 0.1% PEG 4000, pH 5.5); Homo sapiens [Ayesa 2009]
- 0.027 mM for N-[(benzyloxy)carbonyl]-L-phenylalanyl-6-hydroxy-L-lysinamide (100 mM phosphate buffer, pH 6.0, 2 mM EDTA, temperature not specified in the publication); Homo sapiens [Torkar 2013]
- 0.028 mM for N-[(benzyloxy)carbonyl]-L-phenylalanyl-L-argininamide (100 mM phosphate buffer, pH 6.0, 2 mM EDTA, temperature not specified in the publication); Homo sapiens [Torkar 2013]
- 0.028 mM for Nalpha-[(benzyloxy)carbonyl]-N-[(1R)-1,2-diamino-2-oxoethyl]-L-phenylalaninamide (100 mM phosphate buffer, pH 6.0, 2 mM EDTA, temperature not specified in the publication); Homo sapiens [Torkar 2013]
- 0.029 mM for 1,4-anhydro-3,5,6-trideoxy-3-[[(2S)-2-[([2-methoxy-4-[(methylsulfonyl)amino]phenyl]carbonyl)amino]-3-(1-methylcyclopentyl)propanoyl]amino]-L-glycero-hex-2-ulose (100 mM sodium acetate, 1 mM EDTA, 1 mM DTT, 0.1% PEG 4000, pH 5.5); Homo sapiens [Ayesa 2009]
- 0.03 mM for biphenyl-4-yl-acetylasparagine-D-Arg-Phe-Phe-NH2 (pH 5.5, 25°C); Homo sapiens [Chowdhury 2002]
- 0.031 mM for 1,4-anhydro-3,5,6-trideoxy-3-([(2S)-3-(1-methylcyclopentyl)-2-[([6-[(phenylsulfonyl)amino]pyridin-3-yl]carbonyl)amino]propanoyl]amino)-L-glycero-hex-2-ulose (100 mM sodium acetate, 1 mM EDTA, 1 mM DTT, 0.1% PEG 4000, pH 5.5); Homo sapiens [Ayesa 2009]
- 0.05241 mM for L-Phe-L-Arg-7-amido-4-methylcoumarin (in 50mM Na2HPO4, pH 6.5, 100 mM NaCl, 5 mM EDTA, 2.5 mM dithiothreitol, at 25°C); Trypanosoma brucei [Costa 2012]
- 0.0529 mM for (2S,3S)-1-[N-(tert-butoxycarbonyl)-(R)-leucyl-(S)-nipecotyl]aziridine-2,3-dicarboxylic acid; Homo sapiens [Vicik 2006]
- 0.064 mM for 1,4-anhydro-3-[[(2S)-2-[[(4-[[(cyclohexylmethyl)sulfonyl]amino]phenyl)carbonyl]amino]-3-(1-methylcyclopentyl)propanoyl]amino]-3,5,6-trideoxy-L-glycero-hex-2-ulose (100 mM sodium acetate, 1 mM EDTA, 1 mM DTT, 0.1% PEG 4000, pH 5.5); Homo sapiens [Ayesa 2009]
- 0.064 mM for N-[(benzyloxy)carbonyl]-L-phenylalanyl-L-methioninamide (100 mM phosphate buffer, pH 6.0, 2 mM EDTA, temperature not specified in the publication); Homo sapiens [Torkar 2013]
- 0.07 mM for biphenyl-4-yl-acetylserine-D-Arg-Phe-Phe-NH2 (pH 5.5, 25°C); Homo sapiens [Chowdhury 2002]
- 0.081 mM for biphenyl-4-yl-acetylcysteine-D-Arg-N-(2-phenylethyl)amide (pH 5.5, 25°C); Homo sapiens [Chowdhury 2002]

IC50:
- 0.000001 mM for S-[2-[(2-ethylphenyl)amino]-2-oxoethyl] 2-[(2S)-2-[(tert-butoxycarbonyl)amino]-3-(1H-indol-3-yl)propanoyl]hydrazinecarbothioate (pH 5.5, preincubation with enzyme 4 h before substrate addition); Homo sapiens [Shah 2008]
- 0.0000019 mM for (2S,3S)-oxirane-2,3-dicarboxylic acid 2-[((S)-1-benzylcarbamoyl-2-phenyl-ethyl)-amide] 3-[[2-(4-hydroxy-phenyl)-ethyl]-amide]; Rattus norvegicus [Takahashi 2009]
- 0.000006 mM for N-[(1-cyano-3-azetidinyl)methyl]cyclohexanecarboxamide (IC50: 0.000006 mM); Homo sapiens [Falgueyret 2001]
- 0.0000069 mM for CID 23631927 (pH and temperature not specified in the publication); Homo sapiens [Shah 2010]
- 0.000007 mM for 2-(3,4-dihydroquinolin-1(2H)-yl)-2-oxoethyl 2-[(2S)-2-[(tert-butoxycarbonyl)amino]-3-(1H-indol-3-yl)propanoyl]hydrazinecarboxylate; Homo sapiens [Myers 2008]
- 0.000007 mM for 2-[(2S)-2-[(tert-butoxycarbonyl)amino]-3-(1H-indol-3-yl)propanoyl]hydrazinecarboxylic 3,4-dihydroquinoline-1(2H)-carboxylic anhydride (in 1 mM EDTA, 5 mM cysteine at pH 5.5); Homo sapiens [Beavers 2008]
- 0.0000075 mM for S-[2-[(2-ethylphenyl)amino]-2-oxoethyl] 2-[(2S)-2-[(tert-butoxycarbonyl)amino]-3-(1H-indol-3-yl)propanoyl]hydrazinecarbothioate (pH 5.5, preincubation with enzyme 1 h before substrate addition); Homo sapiens [Shah 2008]
- 0.0000081 mM for 1,3-bis(2-fluorobenzoyl)-5-bromobenzene thiosemicarbazone (pH 6.0, 37°C); Homo sapiens [Parker 2015]
- 0.0000099 mM for benzoylbenzophenone thiosemicarbazone (pH 6.0, 37°C); Homo sapiens [Parker 2015]
- 0.00001 mM for 1-cyano-3-azetidinyl cyclohexylmethyl ether (IC50: 0.00001 mM); Homo sapiens [Falgueyret 2001]
- 0.00001 mM for 2-cyano-4-[2-(1-methylpiperidin-4-yl)ethoxy]-N-(2-phenylethyl)-6-[(spiro[2.5]oct-6-ylmethyl)amino]pyrimidine-5-carboxamide (inhibition are determined by a fluorometric assay with recombinant Cat L); Homo sapiens [Irie 2008b]
- 0.00001 mM for 3-(benzyloxy)-1-cyanoazetidine (IC50: 0.00001 mM); Homo sapiens [Falgueyret 2001]
- 0.0000144 mM for 1,3-bis(4-fluorobenzoyl)benzene thiosemicarbazone (pH 6.0, 37°C); Homo sapiens [Parker 2015]
- 0.000018 mM for 6-(4-chlorobenzyl)-7-(3,3-dimethylbutyl)-7H-pyrrolo[2,3-d]pyrimidine-2-carbonitrile (inhibition profiles are determined by a fluorometric assay with recombinant CAT L employing Z-Phe-Arg-7-amido-4-methylcoumarin as synthetic substrate); Homo sapiens [Irie 2008a]
- 0.000019 mM for acetyl-prolyl-prolyl-leucyl-leucyl-leucinal (pH 5.0, 37°C); Rattus norvegicus [Ito 2009]
- 0.00002 mM for isonicotinyl-leucyl-leucyl-leucinal (pH 5.0, 37°C); Rattus norvegicus [Ito 2009]
- 0.000023 mM for 6-(4-chlorobenzyl)-7-(2-phenylethyl)-7H-pyrrolo[2,3-d]pyrimidine-2-carbonitrile (inhibition profiles are determined by a fluorometric assay with recombinant CAT L employing Z-Phe-Arg-7-amido-4-methylcoumarin as synthetic substrate); Homo sapiens [Irie 2008a]
- 0.0000238 mM for 3-benzoylbenzhydrol thiosemicarbazone (pH 6.0, 37°C); Homo sapiens [Parker 2015]
- 0.000027 mM for nicotinyl-leucyl-leucyl-leucinal (pH 5.0, 37°C); Rattus norvegicus [Ito 2009]
- 0.00003 mM for E-64 (at pH 5.5 and 37°C); Homo sapiens [Ramalho 2014]
- 0.0000305 mM for (2Z)-2-[(3-bromophenyl)(2-fluorophenyl)methylidene]hydrazinecarbothioamide (pH and temperature not specified in the publication); Homo sapiens [Kishore Kumar 2010]
- 0.0000305 mM for (3-bromo-2'-fluoro-3'-hydroxybenzophenone) thiosemicarbazone (pH 6.0, 37°C); Homo sapiens [Parker 2015]
- 0.00004 mM for 6-(4-chlorobenzyl)-7-[2-(3-chlorophenyl)ethyl]-7H-pyrrolo[2,3-d]pyrimidine-2-carbonitrile (inhibition profiles are determined by a fluorometric assay with recombinant CAT L employing Z-Phe-Arg-7-amido-4-methylcoumarin as synthetic substrate); Homo sapiens [Irie 2008a]

Enzyme: EC 3.4.22.15: cathepsin L.

References:
[Falgueyret 2001] Falgueyret, J.P.; Oballa, R.M.; Okamoto, O.; Wesolowski, G.; Aubin, Y.; Rydzewski, R.M.; Prasit, P.; Riendeau, D.; Rodan, S.B.; Percival, M.D. Novel, nonpeptidic cyanamides as potent and reversible inhibitors of human cathepsins K and L (2001), J. Med. Chem., 44, 94-104.
[Chowdhury 2002] Chowdhury, S.F.; Sivaraman, J.; Wang, J.; Devanathan, G.; Lachance, P.; Qi, H.; Menard, R.; Lefebvre, J.; Konishi, Y.; Cygler, M.; Sulea, T.; Purisima, E.O. Design of noncovalent inhibitors of human cathepsin L. From the 96-residue proregion to optimized tripeptides (2002), J. Med. Chem., 45, 5321-5329.
[Vicik 2006] Vicik, R.; Busemann, M.; Gelhaus, C.; Stiefl, N.; Scheiber, J.; Schmitz, W.; Schulz, F.; Mladenovic, M.; Engels, B.; Leippe, M.; Baumann, K.; Schirmeister, T. Aziridide-based inhibitors of cathepsin L: synthesis, inhibition activity, and docking studies (2006), ChemMedChem, 1, 1126-1141.
[Lecaille 2007] Lecaille, F.; Chowdhury, S.; Purisima, E.; Broemme, D.; Lalmanach, G. The S2 subsites of cathepsins K and L and their contribution to collagen degradation (2007), Protein Sci., 16, 662-670.
[Takahashi 2009] Takahashi, K.; Ueno, T.; Tanida, I.; Minematsu-Ikeguchi, N.; Murata, M.; Kominami, E. Characterization of CAA0225, a novel inhibitor specific for cathepsin L, as a probe for autophagic proteolysis (2009), Biol. Pharm. Bull., 32, 475-479.
[Myers 2008] Myers, M.C.; Shah, P.P.; Beavers, M.P.; Napper, A.D.; Diamond, S.L.; Smith, A.B.; Huryn, D.M. Design, synthesis, and evaluation of inhibitors of cathepsin L: Exploiting a unique thiocarbazate chemotype (2008), Bioorg. Med. Chem. Lett., 18, 3646-3651.
[Irie 2008a] Irie, O.; Ehara, T.; Iwasaki, A.; Yokokawa, F.; Sakaki, J.; Hirao, H.; Kanazawa, T.; Teno, N.; Horiuchi, M.; Umemura, I.; Gunji, H.; Masuya, K.; Hitomi, Y.; Iwasaki, G.; Nonomura, K.; Tanabe, K.; Fukaya, H.; Kosaka, T.; Snell, C.R.; Hallett, A. Discovery of selective and nonpeptidic cathepsin S inhibitors (2008), Bioorg. Med. Chem. Lett., 18, 3959-3962.
[Irie 2008b] Irie, O.; Yokokawa, F.; Ehara, T.; Iwasaki, A.; Iwaki, Y.; Hitomi, Y.; Konishi, K.; Kishida, M.; Toyao, A.; Masuya, K.; Gunji, H.; Sakaki, J.; Iwasaki, G.; Hirao, H.; Kanazawa, T.; Tanabe, K.; Kosaka, T.; Hart, T.W.; Hallett, A. 4-Amino-2-cyanopyrimidines: novel scaffold for nonpeptidic cathepsin S inhibitors (2008), Bioorg. Med. Chem. Lett., 18, 4642-4646.
[Ayesa 2009] Ayesa, S.; Lindquist, C.; Agback, T.; Benkestock, K.; Classon, B.; Henderson, I.; Hewitt, E.; Jansson, K.; Kallin, A.; Sheppard, D.; Samuelsson, B. Solid-phase parallel synthesis and SAR of 4-amidofuran-3-one inhibitors of cathepsin S: effect of sulfonamides P3 substituents on potency and selectivity (2009), Bioorg. Med. Chem., 17, 1307-1324.
[Beavers 2008] Beavers, M.P.; Myers, M.C.; Shah, P.P.; Purvis, J.E.; Diamond, S.L.; Cooperman, B.S.; Huryn, D.M.; Smith, A.B. Molecular docking of cathepsin L inhibitors in the binding site of papain (2008), J. Chem. Inf. Model., 48, 1464-1472.
[Yadav 2008] Yadav, M.R.; Shinde, A.K.; Chouhan, B.S.; Giridhar, R.; Menard, R. Peptidomimetic 2-cyanopyrrolidines as potent selective cathepsin L inhibitors (2008), J. Enzyme Inhib. Med. Chem., 23, 190-197.
[Ito 2009] Ito, H.; Watanabe, M.; Kim, Y.T.; Takahashi, K. Inhibition of rat liver cathepsins B and L by the peptide aldehyde benzyloxycarbonyl-leucyl-leucyl-leucinal and its analogues (2009), J. Enzyme Inhib. Med. Chem., 24, 279-286.
[Shah 2008] Shah, P.P.; Myers, M.C.; Beavers, M.P.; Purvis, J.E.; Jing, H.; Grieser, H.J.; Sharlow, E.R.; Napper, A.D.; Huryn, D.M.; Cooperman, B.S.; Smith, A.B.; Diamond, S.L. Kinetic characterization and molecular docking of a novel, potent, and selective slow-binding inhibitor of human cathepsin L (2008), Mol. Pharmacol., 74, 34-41.
[Coppini 2010] Coppini, L.P.; Barros, N.M.; Oliveira, M.; Hirata, I.Y.; Alves, M.F.; Paschoalin, T.; Assis, D.M.; Juliano, M.A.; Puzer, L.; Broemme, D.; Carmona, A.K. Plasminogen hydrolysis by cathepsin S and identification of derived peptides as selective substrate for cathepsin V and cathepsin L inhibitor (2010), Biol. Chem., 391, 561-570.
[Kishore Kumar 2010] Kishore Kumar, G.D.; Chavarria, G.E.; Charlton-Sevcik, A.K.; Arispe, W.M.; Macdonough, M.T.; Strecker, T.E.; Chen, S.E.; Siim, B.G.; Chaplin, D.J.; Trawick, M.L.; Pinney, K.G. Design, synthesis, and biological evaluation of potent thiosemicarbazone based cathepsin L inhibitors (2010), Bioorg. Med. Chem. Lett., 20, 1415-1419.
[Shah 2010] Shah, P.P.; Wang, T.; Kaletsky, R.L.; Myers, M.; Puvis, J.E.; Jing, H.; Huryn, D.M.; Greenbaum, D.C.; Smith, A.B.; Bates, P.; Diamond, S.L. A small molecule oxocarbazate inhibitor of human cathepsin L blocks SARS and Ebola pseudotype virus infection into HEK 293T cells (2010), Mol. Pharmacol., 78, 319-324.
[Costa 2012] Costa, T.F.; Reis, F.C.; Lima, A.P. Substrate inhibition and allosteric regulation by heparan sulfate of Trypanosoma brucei cathepsin L (2012), Biochim. Biophys. Acta, 1824, 493-501.
[Adams-Cioaba 2011] Adams-Cioaba, M.A.; Krupa, J.C.; Xu, C.; Mort, J.S.; Min, J. Structural basis for the recognition and cleavage of histone H3 by cathepsin L (2011), Nat. Commun., 2, 197.
[Torkar 2013] Torkar, A.; Lenarcic, B.; Lah, T.; Dive, V.; Devel, L. Identification of new peptide amides as selective cathepsin L inhibitors: the first step towards selective irreversible inhibitors? (2013), Bioorg. Med. Chem. Lett., 23, 2968-2973.
[Ramalho 2014] Ramalho, S.D.; De Sousa, L.R.; Nebo, L.; Maganhi, S.H.; Caracelli, I.; Zukerman-Schpector, J.; Lima, M.I.; Alves, M.F.; Da Silva, M.F.; Fernandes, J.B.; Vieira, P.C. Triterpenoids as novel natural inhibitors of human cathepsin L (2014), Chem. Biodivers., 11, 1354-1363.
[Parker 2015] Parker, E.N.; Song, J.; Kishore Kumar, G.D.; Odutola, S.O.; Chavarria, G.E.; Charlton-Sevcik, A.K.; Strecker, T.E.; Barnes, A.L.; Sudhan, D.R.; Wittenborn, T.R.; Siemann, D.W.; Horsman, M.R.; Chaplin, D.J.; Trawick, M.L.; Pinney, K.G. Synthesis and biochemical evaluation of benzoylbenzophenone thiosemicarbazone analogues as potent and selective inhibitors of cathepsin L (2015), Bioorg. Med. Chem., 23, 6974-6992 .
[de Sousa 2015] de Sousa, L.R.; Wu, H.; Nebo, L.; Fernandes, J.B.; da Silva, M.F.; Kiefer, W.; Schirmeister, T.; Vieira, P.C. Natural products as inhibitors of recombinant cathepsin L of Leishmania mexicana (2015), Exp. Parasitol., 156, 42-48 .